protoheme,donor:oxygen oxidoreductase (biliverdin-IX-delta-forming)
KEGG reaction R11816

Equation:
Heme + 3 Reduced acceptor + 3 Oxygen <=> Biliverdin-IX-delta + CO + Fe2+ + 3 Acceptor + 3 H2O

Compounds:
H2O (C00001, H2O)
Oxygen (C00007, O2)
Acceptor (C00028)
Reduced acceptor (C00030)
Heme (C00032, C34H32FeN4O4)
CO (C00237, CO)
Fe2+ (C14818, Fe)
Biliverdin-IX-delta (C21723, C33H34N4O6)

Pathways:
Porphyrin metabolism (map00860)
Biosynthesis of secondary metabolites (map01110)

Enzymes:
heme oxygenase (biliverdin-IX-beta and delta-forming) (EC 1.14.99.58)

Orthologs:
heme oxygenase (biliverdin-IX-beta and delta-forming) (pigA, hemO, K07215)
heme oxygenase (biliverdin-IX-beta and delta-forming) (hutZ, hugZ, K07226)

Cross-references:
RHEA: 52227
